band 4.1-like protein 1/2/3
KEGG ortholog K23961
Symbol: EPB41L1_2_3

[Pathways]
* IgSF CAM signaling (map04517)

[Diseases]
* Autosomal dominant intellectual developmental disorder (H00773)

[Functional classification]
* KEGG Orthology (KO) > Brite Hierarchies > Protein families: signaling and cellular processes > Domain-containing proteins not elsewhere classified
* Domain-containing proteins not elsewhere classified > Other domain-containing proteins > FERM domain-containing proteins

[Genes in model organisms]
* Homo sapiens (human): EPB41L1, EPB41L2, EPB41L3
* Mus musculus (house mouse): Epb41l1, Epb41l2, Epb41l3
* Drosophila melanogaster (fruit fly): cora
* Rattus norvegicus (rat): Epb41l3, Epb41l2, Epb41l1
* Danio rerio (zebrafish): epb41l2, epb41l3b, epb41l3a, si:dkey-178k16.1

[References]
* Copits BA and Swanson GT. Kainate receptor post-translational modifications differentially regulate association with 4.1N to control activity-dependent receptor endocytosis. J Biol Chem 288:8952-65 (2013) doi:10.1074/jbc.M112.440719
* Parra M et al. Cloning and characterization of 4.1G (EPB41L2), a new member of the skeletal protein 4.1 (EPB41) gene family. Genomics 49:298-306 (1998) PMID:9598318
* Tran YK et al. A novel member of the NF2/ERM/4.1 superfamily with growth suppressing properties in lung cancer. Cancer Res 59:35-43 (1999) PMID:9892180
* Fehon RG et al. A Drosophila homologue of membrane-skeleton protein 4.1 is associated with septate junctions and is encoded by the coracle gene. Development 120:545-57 (1994) PMID:8162854
